Pathway: trehalose degradation
Organism: Escherichia coli (strain K12)

Class: Glycan degradation

Sub-pathway: D-glucose from alpha,alpha-trehalose
Step 1 of 1: Cytoplasmic trehalase, gene treF (b3519), UniProt P62601, EC 3.2.1.28
  alpha,alpha-trehalose + H2O = alpha-D-glucose + beta-D-glucose [RHEA:32675]
  Regulation: Activity decreases with increasing salt concentrations.
  Location: Cytoplasm
  Evidence for the pathway: by sequence model
